MNXR116544: reaction in the MetaNetX namespace

Reaction: thiosulfate (MNXM1094289) + sulfur (MNXM1107418) + H(+) (MNXM1) + sulfate (MNXM58) = tetrathionate (MNXM1781) + H2O (WATER)
Mass and charge balanced.

The same reaction in each source database:
- MetaCyc RXN-10852: tetrathionate + H2O => sulfur(0) + thiosulfate + sulfate + H+
- Rhea 13541: tetrathionate + H2O = sulfur + thiosulfate + sulfate + H(+)
